Amphotericin B
Bos taurus, Comparative Toxicogenomics Database, MeSH D000666

Effects on cell and tissue processes:
- CAT protein inhibits the reaction [Amphotericin B results in increased Fc-gamma receptor signaling pathway involved in phagocytosis], in Neutrophils (PMID 3049672)
